Rosiglitazone
Mesocricetus auratus, Comparative Toxicogenomics Database, MeSH D000077154

Interactions in context:
- Rosiglitazone inhibits the reaction [Fructose results in increased expression of and results in increased activity of LIPC protein] (PMID 15504970)
- Rosiglitazone inhibits the reaction [Fructose results in increased expression of LIPC mRNA] (PMID 15504970)
